A compound

Properties
- Formula: C8H8O
- Exact mass: 120.0575
- Mol weight: 120.15

Reactions
- 4-Methylbenzyl alcohol + NAD+ <=> this compound + NADH + H+ (R05282, EC 1.1.1.90)
- this compound + NADP+ + H2O <=> Toluate + NADPH + H+ (R05289, EC 1.2.1.28, 1.2.1.7)

Pathways
- Xylene degradation (map00622)
- Metabolic pathways (map01100)
- Microbial metabolism in diverse environments (map01120)
- Degradation of aromatic compounds (map01220)

Modules
- Xylene degradation, xylene => methylbenzoate (M00537)

Name of this compound: p-Tolualdehyde
KEGG compound C06758
Also called: p-Methylbenzaldehyde; 4-Methylbenzaldehyde; 4-Toluylaldehyde; p-Formyltoluene

Cross-references
- CAS: 104-87-0
- PubChem: 8979
- KNApSAcK: C00047546
- NIKKAJI: J5.036I
